Relations of Homo sapiens OR6Q1 in Comparative Toxicogenomics Database, through Pathway Commons
This database curates links between chemicals and genes. Its gene-to-gene pairs are inferred by rule, often only because both genes are linked to the same chemical, so the cited papers may not show a direct effect.

OR6Q1 is affected by 2-palmitoylglycerol [PMID 37199045]; CGP 52608 [PMID 28238834]; Resveratrol [PMID 23557933].
OR6Q1 is in a complex with RORA.